MRPL35: innate immunity interactions
Curated in InnateDB. Organism: Homo sapiens.

- APP physically associates with MRPL35 (physical association). protein array, PMID 21832049